Reaction: 3-methoxyphenol + H2O2 = Acceptor + 2 H2O
Not balanced or not checked.
Compounds:
- 3-methoxyphenol (MNXM6823; chebi:52678), C7H8O2, charge 0, SMILES COC1=CC(O)=CC=C1
- H2O2 (MNXM732620; chebi:16240), H2O2, charge 0, SMILES [H]OO[H]
- Acceptor (MNXM8975; keggC:C00028)
- H2O (WATER; mnx:WATER), H2O, charge 0, SMILES [H]O[H]

The same reaction in each source database:
- SABIO-RK: H2O2 + m-Hydroxyanisole = 2 H2O + Oxidized donor

Names: peroxidase
EC numbers: 1.11.1.7 (peroxidase)
Source identifiers: SABIO-RK 7122
MetaNetX MNXR133208
